MNXR204019: reaction in the MetaNetX namespace

Reaction: Dihydrothymine [side 1] + Na(+) [side 1] = Dihydrothymine [side 2] + Na(+) [side 2]
Mass and charge balanced. Transport between compartments.
Compounds:
- Dihydrothymine (MNXM1372220; hmdb:HMDB0000079), C5H8N2O2, charge 0, SMILES C[C@H]1CNC(=O)NC1=O
- Na(+) (MNXM27; chebi:29101), Na, charge 1, SMILES [Na+]

The same reaction in each source database:
- VMH 56DTHMt: Sodium [cytosol] + 5,6-dihydrothymine [cytosol] => Sodium [extracellular] + 5,6-dihydrothymine [extracellular]
